Phosphatidylinositol cycle transport by PITPNM1 (Human) Recon4IMD
GO-CAM causal activity model. Organism: Homo sapiens.

Steps, upstream to downstream:
1. 1-phosphatidylinositol 4-kinase activity, enabled by PI4KB [PMID 24209621]
   phosphatidylinositol (located in Golgi trans cisterna membrane) => 1-phosphatidyl-1D-myo-inositol 4-phosphate(3-) (located in Golgi trans cisterna membrane) [PMID 24209621]
   occurs in: cytoplasmic side of trans-Golgi network membrane [PMID 24209621]
   part of: phosphatidylinositol 4-phosphate biosynthetic process (part of sphingomyelin biosynthetic process) [PMID 24209621]
2. phosphatidylinositol-4-phosphate phosphatase activity, enabled by SACM1L [PMID 30659099]
   1-phosphatidyl-1D-myo-inositol 4-phosphate(3-) (located in endoplasmic reticulum membrane) => phosphatidylinositol (located in endoplasmic reticulum membrane) [PMID 30659099]
   occurs in: cytoplasmic side of endoplasmic reticulum membrane [PMID 30659099]
   part of: phosphatidylinositol dephosphorylation [PMID 24209621]
3. phospholipid transfer activity, enabled by PITPNM1 [PMID 22822086]
   phosphatidylinositol (located in endoplasmic reticulum membrane) => phosphatidylinositol (located in Golgi trans cisterna membrane) [PMID 22822086]
   occurs in: endoplasmic reticulum-trans-Golgi network membrane contact site [PMID 15545272]
   part of: phosphatidylinositol biosynthetic process [PMID 22822086]
4. protein-membrane adaptor activity, enabled by VAPA [PMID 24209621]
   occurs in: endoplasmic reticulum membrane [PMID 24209621]
   part of: regulation of lipid transport [PMID 24209621]
   directly positively regulates (+) step 5 (OSBP phosphatidylinositol-4-phosphate-cholesterol exchange activity) [PMID 24209621]
5. phosphatidylinositol-4-phosphate-cholesterol exchange activity, enabled by OSBP [PMID 24209621]
   1-phosphatidyl-1D-myo-inositol 4-phosphate(3-) (located in Golgi trans cisterna membrane) + cholesterol (located in endoplasmic reticulum membrane) => 1-phosphatidyl-1D-myo-inositol 4-phosphate(3-) (located in endoplasmic reticulum membrane) + cholesterol (located in cytoplasmic side of trans-Golgi network membrane) [PMID 24209621]
   occurs in: endoplasmic reticulum-trans-Golgi network membrane contact site [PMID 24209621]
   part of: regulation of lipid transport [PMID 24209621]

Gene products: OSBP, PI4KB, PITPNM1, SACM1L, VAPA